Organism: Homo sapiens
Source: DisGeNet, disease

Members (2):
- COL7A1, MMP1

Category: Epidermolysis Bullosa Dystrophica